Bone morphogenesis enabled by bmp6 Drer
Organism: Danio rerio
Type: Gene Ontology causal activity model
Gene products: bmp6

Activities:
1. activity of bmp6 [PMID 36931692]
   is causally upstream of or within bone morphogenesis [PMID 36931692]
Other statements:
- bmp6
- bone morphogenesis
- molecular_function